Pathway figure: Race for ACE: Targeting Angiotensin-Converting Enzymes (ACE) in SARS-CoV-2 Infection
Paper: The Race for ACE: Targeting Angiotensin-Converting Enzymes (ACE) in SARS-CoV-2 Infection. Elisabeth Schieffer, et al. J Renin Angiotensin Aldosterone Syst. 2022;2022:2549063. PMC9166989, F1
Candidate Mus musculus genes, from OCR of the figure and alias matching: Ace, Ace2, Ang2, Ang5, Ang6, Ang3, Ang4

Caption: Graphical illustration summarizing the canonical renin-angiotensin system cascade. In brief, prorenin is released by the kidney and activates via its prorenin-receptor proinflammatory pathways. Angiotensinogen as acute phase protein released from the liver is cleaved by renin to angiotensin I which is cleaved to the octapeptide angiotensin II (ANG II). In mast cells, this process uses an alternative pathway using the mast-cell chymase (orange). ANG II then activates via its G-protein coupled AT1-receptor proinflammatory pathways by stimulating the JAK-Stat signaling cascade as well as the phospholipase gamma signaling cascade (red). By stimulating its AT2-receptor, ANG II promotes the activation of predominantly anti-inflammatory pathways, i.e., cGMP, phospholipase A, or VEGF. ACE2 degrades ANG II to angiotensin 1-7 which in turn also stimulates regenerative pathways via the Mas receptor.
